Caption: Synthetic pathway to chitosan-catechol using carbodiimide chemistry [].
Paper: Chitosan and Its Derivatives for Application in Mucoadhesive Drug Delivery Systems. Twana Mohammed M. Ways, et al. Polymers (Basel). 2018 Mar;10(3):267. PMC6414903, F19
Pathway figure: Synthetic pathway to chitosan-catechol using carbodiimide chemistry
